a 7,8-dimethylmenaquinone (cpd44323) in ModelSEED biochemistry

formula C18H19O2R, charge 0; SMILES *C/C(C)=C/C=c1/c(C)c(O)c2c(C)c(=C)ccc2c1O

Synonyms: DMMK

MetaCyc 7-8-Dimethylmenaquinones

Formed in:
- 2 S-Adenosyl-L-methionine + Reduced-flavodoxins + a 7-methylmenaquinone <=> S-Adenosyl-homocysteine + L-Methionine + 5'-Deoxyadenosine + Oxidized-flavodoxins + a 7,8-dimethylmenaquinone (rxn59740)
- 2 S-Adenosyl-L-methionine + Reduced-flavodoxins + 8-Methylmenaquinones <=> S-Adenosyl-homocysteine + L-Methionine + 5'-Deoxyadenosine + Oxidized-flavodoxins + a 7,8-dimethylmenaquinone (rxn60657)